Organism: Thermotoga maritima MSB8
Source: RegPrecise 3
Regulator type: Transcription factor
Regulation mode: repressor
Size: 7 genes in 4 operons
Method: comparative genomics reconstruction; positions are relative to the first gene's start codon

Regulated operons:
Operon metE
  Sites: ACACAACATGTGGTAT at -55 (score 4.8); ATACAACAAATGGAGG at -25 (score 4.3)
  metE (TM1286): 5-methyltetrahydropteroyltriglutamate-homocysteine methyltransferase (EC 2.1.1.14)
Operon TM0152
  Sites: ATACAATATATGGTAT at -140 (score 5.3); ATACTACAAAATGTAC at -109 (score 3.8)
  TM0152: Conserved hypothetical protein
Operon nrdG-nrdD
  Sites: CAACAATTTTTTGAGA at -85 (score 4.1); CCACAATATATTGTGG at -55 (score 5.3)
  nrdG (TM0384): Anaerobic ribonucleoside-triphosphate reductase-activating protein
  nrdD (TM0385): Anaerobic ribonucleoside-triphosphate reductase (EC 1.17.4.2)
Operon nrdJ-TM0119-TM0120
  Sites: CTACCACATGTTGAAT at -64 (score 4.5); ACACAATATGTTGTTT at -34 (score 5.3)
  nrdJ (TM0118): B12-dependent ribonucleotide reductase (EC 1.17.4.1)
  TM0119: Predicted acetamidase/formamidase
  TM0120: Predicted oxidoreductase

Regulon: NrdR regulon
Biological process: Deoxyribonucleotide biosynthesis
Effector: Deoxyribonucleotides
Regulator family: NrdR
Regulator locus tag: TM1707
Regulog: NrdR - Thermotogales
